One subsystem of iSBO_1134, a genome-scale metabolic model of Shigella boydii Sb227: 271 reactions and 5 genes (part 1 of 2).

- (R)-Propane-1,2-diol [extracellular space] ⇌ (R)-Propane-1,2-diol [periplasm]. (R)-Propane-1,2-diol transport via diffusion (extracellular to periplasm), encoded by phoE [SBO_0247] or ompF [SBO_2220] or SBO_1689 or ompC [SBO_2092].
- (S)-Propane-1,2-diol [extracellular space] ⇌ (S)-Propane-1,2-diol [periplasm]. (S)-Propane-1,2-diol transport via diffusion (extracellular to periplasm), encoded by phoE [SBO_0247] or ompF [SBO_2220] or SBO_1689 or ompC [SBO_2092].
- 2',3'-Cyclic AMP [extracellular space] ⇌ 2',3'-Cyclic AMP [periplasm]. 23cAMP transport via diffusion (extracellular to periplasm), encoded by phoE [SBO_0247] or ompF [SBO_2220] or SBO_1689 or ompC [SBO_2092].
- 2',3'-Cyclic CMP [extracellular space] ⇌ 2',3'-Cyclic CMP [periplasm]. 23cCMP transport via diffusion (extracellular to periplasm), encoded by phoE [SBO_0247] or ompF [SBO_2220] or SBO_1689 or ompC [SBO_2092].
- 2',3'-Cyclic GMP [extracellular space] ⇌ 2',3'-Cyclic GMP [periplasm]. 23cGMP transport via diffusion (extracellular to periplasm), encoded by phoE [SBO_0247] or ompF [SBO_2220] or SBO_1689 or ompC [SBO_2092].
- 2',3'-Cyclic UMP [extracellular space] ⇌ 2',3'-Cyclic UMP [periplasm]. 23cUMP transport via diffusion (extracellular to periplasm), encoded by phoE [SBO_0247] or ompF [SBO_2220] or SBO_1689 or ompC [SBO_2092].
- 2,3-diaminopropionate [extracellular space] ⇌ 2,3-diaminopropionate [periplasm]. 2,3-diaminopropionate transport via diffusion, encoded by phoE [SBO_0247] or ompF [SBO_2220] or SBO_1689 or ompC [SBO_2092].
- Meso-2,6-Diaminoheptanedioate [extracellular space] ⇌ Meso-2,6-Diaminoheptanedioate [periplasm]. Meso-2,6-Diaminoheptanedioate transport via diffusion (extracellular to periplasm), encoded by phoE [SBO_0247] or ompF [SBO_2220] or SBO_1689 or ompC [SBO_2092].
- N-Acetyl-D-glucosamine [extracellular space] ⇌ N-Acetyl-D-glucosamine [periplasm]. N-Acetyl-D-glucosamine transport via diffusion (extracellular to periplasm), encoded by phoE [SBO_0247] or ompF [SBO_2220] or SBO_1689 or ompC [SBO_2092].
- L-alanine-D-glutamate-meso-2,6-diaminoheptanedioate [extracellular space] ⇌ L-alanine-D-glutamate-meso-2,6-diaminoheptanedioate [periplasm]. LalaDgluMdap (tripeptide) transport via diffusion (extracellular to periplasm), encoded by phoE [SBO_0247] or ompF [SBO_2220] or SBO_1689 or ompC [SBO_2092].
- 3 UMP [extracellular space] ⇌ 3 UMP [periplasm]. 3UMP transport via diffusion (extracellular to periplasm), encoded by phoE [SBO_0247] or ompF [SBO_2220] or SBO_1689 or ompC [SBO_2092].
- 4-Hydroxyphenylacetaldehyde [extracellular space] ⇌ 4-Hydroxyphenylacetaldehyde [periplasm]. 4-hydroxyphenylacetaldehyde transport via diffusion (extracellular to periplasm), encoded by phoE [SBO_0247] or ompF [SBO_2220] or SBO_1689 or ompC [SBO_2092].
- N-Acetyl-D-mannosamine [extracellular space] ⇌ N-Acetyl-D-mannosamine [periplasm]. N-acetyl-D-mannosamine transport via diffusion (extracellular to periplasm), encoded by phoE [SBO_0247] or ompF [SBO_2220] or SBO_1689 or ompC [SBO_2092].
- L-alanine-D-glutamate-meso-2,6-diaminoheptanedioate-D-alanine [extracellular space] ⇌ L-alanine-D-glutamate-meso-2,6-diaminoheptanedioate-D-alanine [periplasm]. LalaDgluMdapDala (pentapeptide) transport via diffusion (extracellular to periplasm), encoded by phoE [SBO_0247] or ompF [SBO_2220] or SBO_1689 or ompC [SBO_2092].
- 5-Dehydro-D-gluconate [extracellular space] ⇌ 5-Dehydro-D-gluconate [periplasm]. 5-Dehydro-D-gluconate transport via diffusion (extracellular to periplasm), encoded by phoE [SBO_0247] or ompF [SBO_2220] or ompC [SBO_2092] or SBO_1689.
- N-Acetylmuramate [extracellular space] → N-Acetylmuramate [periplasm]. N-acetylmuramate transport via diffusion (extracellular to periplasm), encoded by phoE [SBO_0247] or ompF [SBO_2220] or SBO_1689 or ompC [SBO_2092].
- 5-Methylthio-D-ribose [extracellular space] ⇌ 5-Methylthio-D-ribose [periplasm]. 5-Methylthio-D-ribose transport via proton diffusion (extracellular to periplasm), encoded by SBO_1689 or ompF [SBO_2220] or ompC [SBO_2092] or phoE [SBO_0247].
- 4-Aminobutanoate [extracellular space] ⇌ 4-Aminobutanoate [periplasm]. 4-aminobutyrate transport via diffusion (extracellular to periplasm), encoded by phoE [SBO_0247] or ompF [SBO_2220] or SBO_1689 or ompC [SBO_2092].
- O-Acetyl-L-serine [extracellular space] ⇌ O-Acetyl-L-serine [periplasm]. O-Acetyl-L-serine transport via diffusion (extracellular to periplasm), encoded by SBO_1689 or ompC [SBO_2092] or phoE [SBO_0247] or ompF [SBO_2220].
- 3,4-Dihydroxyphenylacetaldehyde [extracellular space] ⇌ 3,4-Dihydroxyphenylacetaldehyde [periplasm]. Dihydroxyphenylacetaldehyde transport via diffusion (extracellular to periplasm), encoded by phoE [SBO_0247] or ompF [SBO_2220] or SBO_1689 or ompC [SBO_2092].
- Acetate [extracellular space] ⇌ Acetate [periplasm]. Acetate transport via diffusion (extracellular to periplasm), encoded by phoE [SBO_0247] or ompF [SBO_2220] or SBO_1689 or ompC [SBO_2092].
- Acetoacetate [extracellular space] ⇌ Acetoacetate [periplasm]. Acetoacetate transport via diffusion (extracellular to periplasm), encoded by phoE [SBO_0247] or ompF [SBO_2220] or SBO_1689 or ompC [SBO_2092].
- Acetaldehyde [extracellular space] ⇌ Acetaldehyde [periplasm]. Acetaldehyde transport via diffusion (extracellular to periplasm), encoded by phoE [SBO_0247] or ompF [SBO_2220] or SBO_1689 or ompC [SBO_2092].
- 3 AMP [extracellular space] ⇌ 3 AMP [periplasm]. 3AMP transport via diffusion (extracellular to periplasm), encoded by phoE [SBO_0247] or ompF [SBO_2220] or SBO_1689 or ompC [SBO_2092].
- Adenine [extracellular space] ⇌ Adenine [periplasm]. Adenine transport via diffusion (extracellular to periplasm), encoded by phoE [SBO_0247] or ompF [SBO_2220] or SBO_1689 or ompC [SBO_2092].
- N-Acetyl-D-galactosamine 1-phosphate [extracellular space] ⇌ N-Acetyl-D-galactosamine 1-phosphate [periplasm]. N-acetyl-D-galactosamine 1-phosphate transport via diffusion (extracellular to periplasm), encoded by phoE [SBO_0247] or ompF [SBO_2220] or SBO_1689 or ompC [SBO_2092].
- N-Acetyl-D-galactosamine [extracellular space] ⇌ N-Acetyl-D-galactosamine [periplasm]. N-acetyl-D-galactosamine transport via diffusion (extracellular to periplasm), encoded by phoE [SBO_0247] or ompF [SBO_2220] or SBO_1689 or ompC [SBO_2092].
- 3 CMP [extracellular space] ⇌ 3 CMP [periplasm]. 3CMP transport via diffusion (extracellular to periplasm), encoded by phoE [SBO_0247] or ompF [SBO_2220] or SBO_1689 or ompC [SBO_2092].
- N-Acetyl-D-glucosamine 1-phosphate [extracellular space] ⇌ N-Acetyl-D-glucosamine 1-phosphate [periplasm]. N-acetyl-D-glucosamine 1-phosphate transport via diffusion (extracellular to periplasm), encoded by phoE [SBO_0247] or ompF [SBO_2220] or SBO_1689 or ompC [SBO_2092].
- Guanosine 3 phosphate [extracellular space] ⇌ Guanosine 3 phosphate [periplasm]. 3GMP transport via diffusion (extracellular to periplasm), encoded by ompF [SBO_2220] or SBO_1689 or ompC [SBO_2092] or phoE [SBO_0247].
- D-Allose [extracellular space] ⇌ D-Allose [periplasm]. Allose transport via diffusion (extracellular to periplasm), encoded by phoE [SBO_0247] or ompF [SBO_2220] or SBO_1689 or ompC [SBO_2092].
- AMP [extracellular space] ⇌ AMP [periplasm]. AMP transport via diffusion (extracellular to periplasm), encoded by ompC [SBO_2092] or ompF [SBO_2220] or SBO_1689 or phoE [SBO_0247].
- N-Acetyl-D-glucosamine(anhydrous)N-Acetylmuramic acid [extracellular space] ⇌ N-Acetyl-D-glucosamine(anhydrous)N-Acetylmuramic acid [periplasm]. GlcNAc-anhMurNAc transport via diffusion (extracellular to periplasm), encoded by phoE [SBO_0247] or ompF [SBO_2220] or SBO_1689 or ompC [SBO_2092].
- Agmatine [extracellular space] ⇌ Agmatine [periplasm]. Agmatine transport via diffusion (extracellular to periplasm), encoded by phoE [SBO_0247] or ompF [SBO_2220] or SBO_1689 or ompC [SBO_2092].
- 2-Oxoglutarate [extracellular space] ⇌ 2-Oxoglutarate [periplasm]. Alpha-ketoglutarate transport via diffusion (extracellular to periplasm), encoded by phoE [SBO_0247] or ompF [SBO_2220] or SBO_1689 or ompC [SBO_2092].
- D-Alanyl-D-alanine [extracellular space] ⇌ D-Alanyl-D-alanine [periplasm]. D-alanyl-D-alanine (DalaDala) transport via diffusion (extracellular to periplasm), encoded by phoE [SBO_0247] or ompF [SBO_2220] or SBO_1689 or ompC [SBO_2092].
- 3-Hydroxypropanoate [extracellular space] ⇌ 3-Hydroxypropanoate [periplasm]. 3-hydroxypropionate transport via diffusion (extracellular to periplasm), encoded by SBO_1689 or ompF [SBO_2220] or ompC [SBO_2092] or phoE [SBO_0247].
- L-Alanine [extracellular space] ⇌ L-Alanine [periplasm]. L-alanine transport via diffusion (extracellular to periplasm), encoded by phoE [SBO_0247] or ompF [SBO_2220] or SBO_1689 or ompC [SBO_2092].
- Arbutin [extracellular space] → Arbutin [periplasm]. Arbutin transport via diffusion (extracellular to periplasm), encoded by ompC [SBO_2092] or SBO_1689 or phoE [SBO_0247] or ompF [SBO_2220].
- L-Arabinose [extracellular space] ⇌ L-Arabinose [periplasm]. L-arabinose transport via diffusion (extracellular to periplasm), encoded by phoE [SBO_0247] or ompF [SBO_2220] or SBO_1689 or ompC [SBO_2092].
- Allantoin [extracellular space] ⇌ Allantoin [periplasm]. Allantoin transport via diffusion (extracellular to periplasm), encoded by phoE [SBO_0247] or ompF [SBO_2220] or SBO_1689 or ompC [SBO_2092].
- L-Arginine [extracellular space] ⇌ L-Arginine [periplasm]. L-arginine transport via diffusion (extracellular to periplasm), encoded by phoE [SBO_0247] or ompF [SBO_2220] or SBO_1689 or ompC [SBO_2092].
- L-Ascorbate [extracellular space] ⇌ L-Ascorbate [periplasm]. L-ascorbate transport via diffusion (extracellular to periplasm), encoded by phoE [SBO_0247] or ompF [SBO_2220] or SBO_1689 or ompC [SBO_2092].
- L-Asparagine [extracellular space] ⇌ L-Asparagine [periplasm]. L-asparagine transport via diffusion (extracellular to periplasm), encoded by phoE [SBO_0247] or ompF [SBO_2220] or SBO_1689 or ompC [SBO_2092].
- Calcium [extracellular space] ⇌ Calcium [periplasm]. Calcium (Ca+2) transport via diffusion (extracellular to periplasm) (EC 3.6.3.8), encoded by phoE [SBO_0247] or ompF [SBO_2220] or SBO_1689 or ompC [SBO_2092].
- Arsenite [extracellular space] ⇌ Arsenite [periplasm]. Arsenite transport via diffusion (extracellular to periplasm), encoded by phoE [SBO_0247] or ompF [SBO_2220] or SBO_1689 or ompC [SBO_2092].
- Cadmium [extracellular space] ⇌ Cadmium [periplasm]. Cadmium (Cd+2) transport via diffusion (extracellular to periplasm), encoded by phoE [SBO_0247] or ompF [SBO_2220] or SBO_1689 or ompC [SBO_2092].
- L-Aspartate [extracellular space] ⇌ L-Aspartate [periplasm]. L-aspartate transport via diffusion (extracellular to periplasm), encoded by phoE [SBO_0247] or ompF [SBO_2220] or SBO_1689 or ompC [SBO_2092].
- Beta-Alanine [extracellular space] ⇌ Beta-Alanine [periplasm]. Beta-alanine transport via diffusion (extracellular to periplasm), encoded by phoE [SBO_0247] or ompF [SBO_2220] or SBO_1689 or ompC [SBO_2092].
- Cys Gly [extracellular space] ⇌ Cys Gly [periplasm]. L-Cysteinylglycine transport via diffusion (extracellular to periplasm), encoded by phoE [SBO_0247] or ompF [SBO_2220] or SBO_1689 or ompC [SBO_2092].
- Choline [extracellular space] ⇌ Choline [periplasm]. Choline transport via diffusion (extracellular to periplasm), encoded by phoE [SBO_0247] or ompF [SBO_2220] or SBO_1689 or ompC [SBO_2092].
- Biotin [extracellular space] ⇌ Biotin [periplasm]. Biotin transport via diffusion (extracellular to periplasm), encoded by ompC [SBO_2092] or SBO_1689 or phoE [SBO_0247] or ompF [SBO_2220].
- Butanesulfonate [extracellular space] ⇌ Butanesulfonate [periplasm]. Butanesulfonate transport via diffusion (extracellular to periplasm), encoded by phoE [SBO_0247] or ompF [SBO_2220] or SBO_1689 or ompC [SBO_2092].
- Butyrate (n-C4:0) [extracellular space] ⇌ Butyrate (n-C4:0) [periplasm]. Butyrate transport via diffusion (extracellular to periplasm), encoded by phoE [SBO_0247] or ompF [SBO_2220] or SBO_1689 or ompC [SBO_2092].
- N,N'-diacetylchitobiose [extracellular space] ⇌ N,N'-diacetylchitobiose [periplasm]. Chitobiose transport via diffusion (extracellular to periplasm), encoded by ompC [SBO_2092] or ompF [SBO_2220] or SBO_1689 or phoE [SBO_0247].
- Citrate [extracellular space] ⇌ Citrate [periplasm]. Citrate transport via diffusion (extracellular to periplasm), encoded by phoE [SBO_0247] or ompF [SBO_2220] or SBO_1689 or ompC [SBO_2092].
- Chloride [extracellular space] ⇌ Chloride [periplasm]. Chloride (Cl-1) transport via diffusion (extracellular to periplasm), encoded by phoE [SBO_0247] or ompF [SBO_2220] or SBO_1689 or ompC [SBO_2092].
- CMP [extracellular space] ⇌ CMP [periplasm]. CMP transport via diffusion (extracellular to periplasm), encoded by phoE [SBO_0247] or ompF [SBO_2220] or SBO_1689 or ompC [SBO_2092].
- Chloramphenicol [extracellular space] ⇌ Chloramphenicol [periplasm]. Chloramphenicol transport via diffusion (extracellular to periplasm), encoded by SBO_1689 or ompC [SBO_2092] or ompF [SBO_2220] or phoE [SBO_0247].
- CO2 [extracellular space] ⇌ CO2 [periplasm]. CO2 transport via diffusion (extracellular to periplasm), encoded by phoE [SBO_0247] or ompF [SBO_2220] or SBO_1689 or ompC [SBO_2092].
- Co2+ [extracellular space] ⇌ Co2+ [periplasm]. Cobalt (Co+2) transport via diffusion (extracellular to periplasm), encoded by phoE [SBO_0247] or ompF [SBO_2220] or SBO_1689 or ompC [SBO_2092].
- DGMP [extracellular space] ⇌ DGMP [periplasm]. DGMP transport via diffusion (extracellular to periplasm), encoded by phoE [SBO_0247] or ompF [SBO_2220] or SBO_1689 or ompC [SBO_2092].
- Deoxyguanosine [extracellular space] ⇌ Deoxyguanosine [periplasm]. Deoxyguanosine transport via diffusion (extracellular to periplasm), encoded by phoE [SBO_0247] or ompF [SBO_2220] or SBO_1689 or ompC [SBO_2092].
- Dihydroxyacetone [extracellular space] ⇌ Dihydroxyacetone [periplasm]. Dihydroxyacetone transport via diffusion (extracellular to periplasm), encoded by phoE [SBO_0247] or ompF [SBO_2220] or SBO_1689 or ompC [SBO_2092].
- D-Carnitine [extracellular space] ⇌ D-Carnitine [periplasm]. D-carnitine transport via diffusion (extracellular to periplasm), encoded by SBO_1689 or ompC [SBO_2092] or ompF [SBO_2220] or phoE [SBO_0247].
- L-Carnitine [extracellular space] ⇌ L-Carnitine [periplasm]. L-carnitine transport via diffusion (extracellular to periplasm), encoded by phoE [SBO_0247] or ompF [SBO_2220] or SBO_1689 or ompC [SBO_2092].
- Cytosine [extracellular space] ⇌ Cytosine [periplasm]. Cytosine transport via diffusion (extracellular to periplasm), encoded by phoE [SBO_0247] or ompF [SBO_2220] or SBO_1689 or ompC [SBO_2092].
- L-Cysteine [extracellular space] ⇌ L-Cysteine [periplasm]. L-cysteine transport via diffusion (extracellular to periplasm), encoded by phoE [SBO_0247] or ompF [SBO_2220] or SBO_1689 or ompC [SBO_2092].
- Copper [extracellular space] ⇌ Copper [periplasm]. Copper (Cu+2) transport via diffusion (extracellular to periplasm), encoded by ompC [SBO_2092] or phoE [SBO_0247] or ompF [SBO_2220] or SBO_1689.
- Cu+ [extracellular space] ⇌ Cu+ [periplasm]. Copper (Cu+1) transport via diffusion (extracellular to periplasm), encoded by phoE [SBO_0247] or ompF [SBO_2220] or SBO_1689 or ompC [SBO_2092].
- Hydrogen cyanide [extracellular space] ⇌ Hydrogen cyanide [periplasm]. Cyanide transport via diffusion (extracellular to periplasm), encoded by phoE [SBO_0247] or ompF [SBO_2220] or SBO_1689 or ompC [SBO_2092].
- Cyanate [extracellular space] ⇌ Cyanate [periplasm]. Cyanate transport via diffusion (extracellular to periplasm), encoded by phoE [SBO_0247] or ompF [SBO_2220] or SBO_1689 or ompC [SBO_2092].
- DIMP C10H12N4O7P [extracellular space] ⇌ DIMP C10H12N4O7P [periplasm]. DIMP transport via diffusion (extracellular to periplasm), encoded by phoE [SBO_0247] or ompF [SBO_2220] or SBO_1689 or ompC [SBO_2092].
- D-Cysteine [extracellular space] ⇌ D-Cysteine [periplasm]. D-cysteine transport via diffusion (extracellular to periplasm), encoded by phoE [SBO_0247] or ompF [SBO_2220] or SBO_1689 or ompC [SBO_2092].
- Deoxyinosine [extracellular space] ⇌ Deoxyinosine [periplasm]. Deoxyinosine transport via diffusion (extracellular to periplasm), encoded by phoE [SBO_0247] or ompF [SBO_2220] or SBO_1689 or ompC [SBO_2092].
- D-Serine [extracellular space] ⇌ D-Serine [periplasm]. D-serine transport via diffusion (extracellular to periplasm), encoded by phoE [SBO_0247] or ompF [SBO_2220] or SBO_1689 or ompC [SBO_2092].
- Dimethyl sulfoxide [extracellular space] ⇌ Dimethyl sulfoxide [periplasm]. Dimethyl sulfoxide transport via diffusion (extracellular to periplasm), encoded by phoE [SBO_0247] or ompF [SBO_2220] or SBO_1689 or ompC [SBO_2092].
- Dimethyl sulfide [extracellular space] ⇌ Dimethyl sulfide [periplasm]. Dimethyl sulfide transport via diffusion (extracellular to periplasm), encoded by phoE [SBO_0247] or ompF [SBO_2220] or SBO_1689 or ompC [SBO_2092].
- DTMP [extracellular space] ⇌ DTMP [periplasm]. DTMP transport via diffusion (extracellular to periplasm), encoded by phoE [SBO_0247] or ompF [SBO_2220] or SBO_1689 or ompC [SBO_2092].
- DUMP [extracellular space] ⇌ DUMP [periplasm]. DUMP transport via diffusion (extracellular to periplasm), encoded by phoE [SBO_0247] or ompF [SBO_2220] or SBO_1689 or ompC [SBO_2092].
- Dopamine [extracellular space] ⇌ Dopamine [periplasm]. Dopamine transport via diffusion (extracellular to periplasm), encoded by phoE [SBO_0247] or ompF [SBO_2220] or SBO_1689 or ompC [SBO_2092].
- Doxorubicin [extracellular space] ⇌ Doxorubicin [periplasm]. Doxorubicin transport via diffusion (extracellular to periplasm), encoded by SBO_1689 or ompC [SBO_2092] or ompF [SBO_2220] or phoE [SBO_0247].
- Cytidine [extracellular space] ⇌ Cytidine [periplasm]. Cytidine transport via diffusion (extracellular to periplasm), encoded by phoE [SBO_0247] or ompF [SBO_2220] or SBO_1689 or ompC [SBO_2092].
- D-Lactate [extracellular space] ⇌ D-Lactate [periplasm]. D-lactate transport via diffusion (extracellular to periplasm), encoded by phoE [SBO_0247] or ompF [SBO_2220] or SBO_1689 or ompC [SBO_2092].
- Ethanolamine [extracellular space] ⇌ Ethanolamine [periplasm]. Ethanolamine transport via diffusion (extracellular), encoded by phoE [SBO_0247] or ompF [SBO_2220] or SBO_1689 or ompC [SBO_2092].
- Ethanesulfonate [extracellular space] ⇌ Ethanesulfonate [periplasm]. Ethanesulfonate transport via diffusion (extracellular to periplasm), encoded by phoE [SBO_0247] or ompF [SBO_2220] or SBO_1689 or ompC [SBO_2092].
- Ethanol [extracellular space] ⇌ Ethanol [periplasm]. Ethanol transport via diffusion (extracellular to periplasm), encoded by phoE [SBO_0247] or ompF [SBO_2220] or SBO_1689 or ompC [SBO_2092].
- D-Fructose 6-phosphate [extracellular space] ⇌ D-Fructose 6-phosphate [periplasm]. Fructose 6-phosphate transport via diffusion (extracellular to periplasm), encoded by phoE [SBO_0247] or ompF [SBO_2220] or SBO_1689 or ompC [SBO_2092].
- Fe2+ [extracellular space] ⇌ Fe2+ [periplasm]. Iron (II) transport via diffusion (extracellular to periplasm), encoded by phoE [SBO_0247] or ompF [SBO_2220] or SBO_1689 or ompC [SBO_2092].
- Formaldehyde [extracellular space] ⇌ Formaldehyde [periplasm]. Formaldehyde transport via diffusion (extracellular to periplasm), encoded by phoE [SBO_0247] or ompF [SBO_2220] or SBO_1689 or ompC [SBO_2092].
- D-Alanine [extracellular space] ⇌ D-Alanine [periplasm]. D-Alanine transport via diffusion (extracellular to periplasm), encoded by phoE [SBO_0247] or ompF [SBO_2220] or SBO_1689 or ompC [SBO_2092].
- DAMP [extracellular space] ⇌ DAMP [periplasm]. DAMP transport via diffusion (extracellular to periplasm), encoded by phoE [SBO_0247] or ompF [SBO_2220] or SBO_1689 or ompC [SBO_2092].
- Iron (Fe3+) [extracellular space] ⇌ Iron (Fe3+) [periplasm]. Iron (III) transport via diffusion (extracellular to periplasm), encoded by phoE [SBO_0247] or ompF [SBO_2220] or SBO_1689 or ompC [SBO_2092].
- Formate [extracellular space] ⇌ Formate [periplasm]. Formate transport via diffusion (extracellular to periplasm), encoded by phoE [SBO_0247] or ompF [SBO_2220] or SBO_1689 or ompC [SBO_2092].
- 1,5-Diaminopentane [extracellular space] ⇌ 1,5-Diaminopentane [periplasm]. 1,5-Diaminopentane transport via diffusion (extracellular to periplasm), encoded by phoE [SBO_0247] or ompF [SBO_2220] or SBO_1689 or ompC [SBO_2092].
- Fructoselysine [extracellular space] ⇌ Fructoselysine [periplasm]. Fructoselysine transporter via diffusion (extracellular), encoded by phoE [SBO_0247] or ompF [SBO_2220] or SBO_1689 or ompC [SBO_2092].
- D-Fructuronate [extracellular space] ⇌ D-Fructuronate [periplasm]. D-fructuronate transport via diffusion (extracellular), encoded by phoE [SBO_0247] or ompF [SBO_2220] or SBO_1689 or ompC [SBO_2092].
- D-Fructose [extracellular space] ⇌ D-Fructose [periplasm]. D-fructose transport via diffusion (extracellular to periplasm), encoded by phoE [SBO_0247] or ompF [SBO_2220] or SBO_1689 or ompC [SBO_2092].
- L-Fucose [extracellular space] ⇌ L-Fucose [periplasm]. L-fucose transport via diffusion (extracellular to periplasm), encoded by phoE [SBO_0247] or ompF [SBO_2220] or SBO_1689 or ompC [SBO_2092].
- Fumarate [extracellular space] ⇌ Fumarate [periplasm]. Fumarate transport via diffusion (extracellular to periplasm), encoded by phoE [SBO_0247] or ompF [SBO_2220] or SBO_1689 or ompC [SBO_2092].
- Fusidic acid [extracellular space] ⇌ Fusidic acid [periplasm]. Fusidic acid transport via diffusion (extracellular to periplasm), encoded by SBO_1689 or ompC [SBO_2092] or ompF [SBO_2220] or phoE [SBO_0247].
- D-Glucose 1-phosphate [extracellular space] ⇌ D-Glucose 1-phosphate [periplasm]. D-glucose 1-phosphate transport via diffusion, encoded by phoE [SBO_0247] or ompF [SBO_2220] or SBO_1689 or ompC [SBO_2092].
- D-Glucose 6-phosphate [extracellular space] ⇌ D-Glucose 6-phosphate [periplasm]. Glucose 6-phosphate transport via diffusion (extracellular to periplasm), encoded by phoE [SBO_0247] or ompF [SBO_2220] or SBO_1689 or ompC [SBO_2092].
- Alpha-D-Galactose 1-phosphate [extracellular space] ⇌ Alpha-D-Galactose 1-phosphate [periplasm]. D-galactose 1-phosphate transport via diffusion (extracellular to periplasm), encoded by phoE [SBO_0247] or ompF [SBO_2220] or SBO_1689 or ompC [SBO_2092].
- Beta D-Galactose [extracellular space] ⇌ Beta D-Galactose [periplasm]. Beta D-galactose transport via diffusion (extracellular to periplasm), encoded by phoE [SBO_0247] or ompF [SBO_2220] or SBO_1689 or ompC [SBO_2092].
- Sn-Glycero-3-phosphocholine [extracellular space] ⇌ Sn-Glycero-3-phosphocholine [periplasm]. Glycero-3-phosphocholine transport via diffusion (extracellular to periplasm), encoded by phoE [SBO_0247] or ompF [SBO_2220] or SBO_1689 or ompC [SBO_2092].
- Sn-Glycero-3-phosphoethanolamine [extracellular space] ⇌ Sn-Glycero-3-phosphoethanolamine [periplasm]. Glycero-3-phosphoethanolamine transport via diffusion (extracellular to periplasm), encoded by ompF [SBO_2220] or SBO_1689 or ompC [SBO_2092] or phoE [SBO_0247].
- L-Galactonate [extracellular space] ⇌ L-Galactonate [periplasm]. L-galactonate transport via diffusion (extracellular to periplasm), encoded by ompC [SBO_2092] or SBO_1689 or ompF [SBO_2220] or phoE [SBO_0247].
- D-Galactonate [extracellular space] ⇌ D-Galactonate [periplasm]. D-galactonate transport via diffusion (extracellular to periplasm), encoded by phoE [SBO_0247] or ompF [SBO_2220] or SBO_1689 or ompC [SBO_2092].
- D-Galactarate [extracellular space] ⇌ D-Galactarate [periplasm]. D-galactarte transport via diffusion (extracellular to periplasm), encoded by phoE [SBO_0247] or ompF [SBO_2220] or SBO_1689 or ompC [SBO_2092].
- Glycerophosphoglycerol [extracellular space] ⇌ Glycerophosphoglycerol [periplasm]. Glycerophoglycerol transport via diffusion (extracellular to periplasm), encoded by phoE [SBO_0247] or ompF [SBO_2220] or SBO_1689 or ompC [SBO_2092].
- Sn-Glycero-3-phospho-1-inositol [extracellular space] ⇌ Sn-Glycero-3-phospho-1-inositol [periplasm]. Glycero-3-phospho-1-inositol transport via diffusion (extracellular to periplasm), encoded by phoE [SBO_0247] or ompF [SBO_2220] or SBO_1689 or ompC [SBO_2092].
- Glycerophosphoserine [extracellular space] ⇌ Glycerophosphoserine [periplasm]. Glycerophosphserine transport via diffusion (extracellular to periplasm), encoded by phoE [SBO_0247] or ompF [SBO_2220] or SBO_1689 or ompC [SBO_2092].
- Galactitol [extracellular space] ⇌ Galactitol [periplasm]. Galactitol transport via diffusion (extracellular to periplasm), encoded by phoE [SBO_0247] or ompF [SBO_2220] or SBO_1689 or ompC [SBO_2092].
- D-Galacturonate [extracellular space] ⇌ D-Galacturonate [periplasm]. D-galacturonate transport via diffusion (extracellular to periplasm), encoded by phoE [SBO_0247] or ompF [SBO_2220] or SBO_1689 or ompC [SBO_2092].
- Decanoate (n-C10:0) [extracellular space] ⇌ Decanoate (n-C10:0) [periplasm]. Decanoate transport via diffusion (extracellular to periplasm), encoded by phoE [SBO_0247] or ompF [SBO_2220] or SBO_1689 or ompC [SBO_2092].
- DCMP [extracellular space] ⇌ DCMP [periplasm]. DCMP transport via diffusion (extracellular to periplasm), encoded by phoE [SBO_0247] or ompF [SBO_2220] or SBO_1689 or ompC [SBO_2092].
- D-Galactose [extracellular space] ⇌ D-Galactose [periplasm]. D-galactose transport via diffusion (extracellular to periplasm), encoded by phoE [SBO_0247] or ompF [SBO_2220] or SBO_1689 or ompC [SBO_2092].
- D-Glucosamine 6-phosphate [extracellular space] ⇌ D-Glucosamine 6-phosphate [periplasm]. D-glucosamine 6-phosphate transport via diffusion (extracellular to periplasm), encoded by phoE [SBO_0247] or ompF [SBO_2220] or SBO_1689 or ompC [SBO_2092].
- D-Glucosamine [extracellular space] ⇌ D-Glucosamine [periplasm]. D-glucosamine transport via diffusion (extracellular to periplasm), encoded by phoE [SBO_0247] or ompF [SBO_2220] or SBO_1689 or ompC [SBO_2092].
- D-Glucuronate 1-phosphate [extracellular space] ⇌ D-Glucuronate 1-phosphate [periplasm]. D-glucuronate 1-phosphate transport via diffusion (extracellular to periplasm), encoded by phoE [SBO_0247] or ompF [SBO_2220] or SBO_1689 or ompC [SBO_2092].
- D-Glucuronate [extracellular space] ⇌ D-Glucuronate [periplasm]. D-glucuronat transport via diffusion (extracellular to periplasm), encoded by phoE [SBO_0247] or ompF [SBO_2220] or SBO_1689 or ompC [SBO_2092].
- Gamma-butyrobetaine [extracellular space] ⇌ Gamma-butyrobetaine [periplasm]. Gamma-butyrobetaine transport via diffusion (extracellular to periplasm), encoded by phoE [SBO_0247] or ompF [SBO_2220] or SBO_1689 or ompC [SBO_2092].
- D-Glucose [extracellular space] ⇌ D-Glucose [periplasm]. Glucose transport via diffusion (extracellular to periplasm), encoded by phoE [SBO_0247] or ompF [SBO_2220] or SBO_1689 or ompC [SBO_2092].
- L-Glutamine [extracellular space] ⇌ L-Glutamine [periplasm]. L-glutamine transport via diffusion (extracellular to periplasm), encoded by phoE [SBO_0247] or ompF [SBO_2220] or SBO_1689 or ompC [SBO_2092].
- GDP [extracellular space] ⇌ GDP [periplasm]. GDP transport via diffusion (extracellular to periplasm), encoded by SBO_1689 or ompC [SBO_2092] or ompF [SBO_2220] or phoE [SBO_0247].
- L-Glutamate [extracellular space] ⇌ L-Glutamate [periplasm]. L-glutamate transport via diffusion (extracellular to periplasm), encoded by phoE [SBO_0247] or ompF [SBO_2220] or SBO_1689 or ompC [SBO_2092].
- D-Gluconate [extracellular space] ⇌ D-Gluconate [periplasm]. D-gluconate transport via diffusion (extracellular to periplasm), encoded by phoE [SBO_0247] or ompF [SBO_2220] or SBO_1689 or ompC [SBO_2092].
- D-Glyceraldehyde [extracellular space] ⇌ D-Glyceraldehyde [periplasm]. Glyceraldehyde transport via diffusion (extracellular to periplasm), encoded by phoE [SBO_0247] or ompF [SBO_2220] or SBO_1689 or ompC [SBO_2092].
- 2-Dehydro-3-deoxy-D-gluconate [extracellular space] ⇌ 2-Dehydro-3-deoxy-D-gluconate [periplasm]. 2-dehydro-3-deoxy-D-gluconate transport via diffusion (extracellular to periplasm), encoded by ompF [SBO_2220] or SBO_1689 or ompC [SBO_2092] or phoE [SBO_0247].
- D-Glucarate [extracellular space] ⇌ D-Glucarate [periplasm]. D-glucarate transport via diffusion (extracellular to periplasm), encoded by phoE [SBO_0247] or ompF [SBO_2220] or SBO_1689 or ompC [SBO_2092].
- Glycine betaine [extracellular space] ⇌ Glycine betaine [periplasm]. Glycine betaine transport via diffusion (extracellular to periplasm), encoded by phoE [SBO_0247] or ompF [SBO_2220] or SBO_1689 or ompC [SBO_2092].
- Glycerol 2-phosphate [extracellular space] ⇌ Glycerol 2-phosphate [periplasm]. Glycerol-2-phosphate transport via diffusion (extracellular to periplasm), encoded by ompC [SBO_2092] or phoE [SBO_0247] or ompF [SBO_2220] or SBO_1689.

Subsystem: Transport, Outer Membrane Porin